ModelSEED model template for mycobacteria. Each reaction is followed by the functional roles that bring it into a model.

NAD + D-Malate => NADH + CO2 + Pyruvate (rxn00160; conditional)
  requires: (Tartrate decarboxylase (EC 4.1.1.73) AND D-malic enzyme (EC 1.1.1.83)) OR D-malate dehydrogenase (decarboxylating) (EC 1.1.1.83)
NAD + CoA + Butanal <=> NADH + H+ + Butyryl-CoA (rxn00869; conditional)
  requires: butanal dehydrogenase (EC 1.2.1.57)
Phosphate + Butyryl-CoA <=> CoA + Butanoylphosphate (rxn00871; conditional)
  requires: phosphotransbutyrylase (EC 2.3.1.19)
ATP + Butyrate <=> ADP + Butanoylphosphate (rxn01236; conditional)
  requires: Butyrate kinase (EC 2.7.2.7)
NADP + CoA + Butanal <=> NADPH + H+ + Butyryl-CoA (rxn00870; conditional)
  requires: butanal dehydrogenase (EC 1.2.1.57)
Acetate + Butyryl-CoA <=> Acetyl-CoA + Butyrate (rxn00875; conditional)
  requires: Acetyl-CoA:acetoacetyl-CoA transferase, alpha subunit (EC 2.8.3.8) AND Acetyl-CoA:acetoacetyl-CoA transferase, beta subunit (EC 2.8.3.8)
ATP + CoA + Butyrate <=> PPi + AMP + Butyryl-CoA (rxn00873; conditional)
NAD + 4-Hydroxybutanoate <=> NADH + H+ + 4-Oxobutanoate (rxn01201; conditional)
  requires: NAD-dependent 4-hydroxybutyrate dehydrogenase (EC 1.1.1.61) OR 4-hydroxybutyrate dehydrogenase (EC 1.1.1.61)
NADPH + H+ + Succinyl-CoA <=> NADP + CoA + 4-Oxobutanoate (rxn16140; gapfilling)
NADP + 4-Hydroxybutanoate <=> NADPH + H+ + 4-Oxobutanoate (rxn16141; gapfilling)
NAD + (S,S)-2,3-Butanediol <=> NADH + H+ + ACTN (rxn01686; conditional)
  requires: (S,S)-butanediol dehydrogenase (EC 1.1.1.76)
NAD + ACTN <=> NADH + H+ + DTYL (rxn01685; conditional)
  requires: Acetoin (diacetyl) reductase (EC 1.1.1.5) OR diacetyl reductase [(S)-acetoin forming] (EC 1.1.1.304)
NAD + (R)-Acetoin <=> NADH + H+ + DTYL (rxn15373; gapfilling)
D-Malate <=> H2O + Maleate (rxn01745; conditional)
Maleate <=> Fumarate (rxn00803; conditional)
NAD + BDOH <=> NADH + H+ + ACTN (rxn02112; conditional)
  requires: 2,3-butanediol dehydrogenase, S-alcohol forming, (R)-acetoin-specific (EC 1.1.1.4) OR 2,3-butanediol dehydrogenase, R-alcohol forming, (R)- and (S)-acetoin-specific (EC 1.1.1.4) OR (R,R)-butanediol dehydrogenase (EC 1.1.1.4)
ACTN <=> (S)-Acetoin (rxn02115; conditional)
(S)-3-Hydroxybutyryl-CoA <=> (R)-3-Hydroxybutanoyl-CoA (rxn02345; conditional)
  requires: 3-hydroxybutyryl-CoA epimerase (EC 5.1.2.3)
(R)-3-Hydroxybutanoyl-CoA <=> CoA + Poly-beta-hydroxybutyrate (rxn15455; gapfilling)
H2O + Poly-beta-hydroxybutyrate <=> H+ + (R)-3-((R)-3-Hydroxybutanoyloxy)butanoate + ((R)-3-Hydroxybutanoyl)(n-2) (rxn06858; conditional)
H2O + (R)-3-((R)-3-Hydroxybutanoyloxy)butanoate <=> H+ + 2 (R)-3-Hydroxybutanoate (rxn00038; conditional)
  requires: D(-)-3-hydroxybutyrate oligomer hydrolase (EC 3.1.1.22)
NAD + (R)-3-Hydroxybutanoate <=> NADH + H+ + Acetoacetate (rxn00992; conditional)
  requires: D-beta-hydroxybutyrate dehydrogenase (EC 1.1.1.30) OR 3-hydroxybutyrate dehydrogenase (EC 1.1.1.30)
ATP + CoA + Acetoacetate => PPi + AMP + Acetoacetyl-CoA (rxn00988; conditional)
  requires: Acetoacetyl-CoA synthetase (EC 6.2.1.16) OR (Long-chain-fatty-acid--CoA ligase (EC 6.2.1.3) AND Acetoacetyl-CoA synthetase [leucine] (EC 6.2.1.16))
H2O + Acetoacetyl-CoA <=> CoA + H+ + Acetoacetate (rxn00989; conditional)
Acetoacetate <=> H2O + 3-Butynoate (rxn00996; conditional)
NADH + H+ + Butanal <=> NAD + n-Butanol (rxn02527; conditional)
  requires: NADH-dependent butanol dehydrogenase B (EC 1.1.1.-) AND NADH-dependent butanol dehydrogenase A (EC 1.1.1.-)
NADPH + H+ + Butanal <=> NADP + n-Butanol (rxn02528; gapfilling)
H2O + Glutaconyl-1-CoA <=> 2-Hydroxyglutaryl-CoA (rxn02768; conditional)
Acetyl-CoA + 2-Hydroxyglutarate <=> Acetate + 2-Hydroxyglutaryl-CoA (rxn02810; conditional)
Acetyl-CoA + 4-Hydroxybutanoate <=> Acetate + 4-Hydroxybutyryl-CoA (rxn03641; conditional)
  requires: 4-hydroxybutyrate:acetyl-CoA CoA transferase (EC 2.3.1.-)
4-Hydroxybutyryl-CoA <=> H2O + 3-Butenoyl-CoA (rxn03642; conditional)
  requires: 4-hydroxybutanoyl-CoA dehydratase (EC 4.2.1.-)
3-Butenoyl-CoA <=> Crotonyl-CoA (rxn02171; conditional)
  requires: Vinylacetyl-CoA Delta-isomerase (EC 5.3.3.3)
Crotonyl-CoA + FADH2 => FAD + Butyryl-CoA (rxn00872; conditional)
  requires: Isovaleryl-CoA dehydrogenase (EC 1.3.99.10)
FAD + 2-Hydroxyglutarate <=> 2-Oxoglutarate + FADH2 (rxn02519; conditional)
  requires: 2-hydroxyglutarate dehydrogenase (EC 1.1.99.2)
FAD + (R)-2-Hydroxyglutarate => 2-Oxoglutarate + FADH2 (rxn15407; gapfilling)
Acetyl-CoA + (R)-2-Hydroxyglutarate <=> Acetate + 2-Hydroxyglutaryl-CoA (rxn15438; gapfilling)
Acetyl-CoA + (S)-2-Hydroxyglutarate <=> Acetate + 2-Hydroxyglutaryl-CoA (rxn15439; gapfilling)
H2O + NAD + 3-Butyn-1-al <=> NADH + 2 H+ + 3-Butynoate (rxn03468; gapfilling)
H+ + (S)-2-Acetolactate => CO2 + (R)-Acetoin (rxn15383; gapfilling)
NAD + (R,S)-2,3-butanediol <=> NADH + H+ + (R)-Acetoin (rxn21329; gapfilling)
NAD + (R,S)-2,3-butanediol <=> NADH + H+ + ACTN (rxn21328; gapfilling)
H2O + Pyrroloquinoline-quinone + 3-Butyn-1-al <=> H+ + PQQH2 + 3-Butynoate (rxn03469; gapfilling)
PQQH2 + 3-Butyn-1-al <=> Pyrroloquinoline-quinone + 3-Butyn-1-ol (rxn03470; gapfilling)
FAD + (S)-2-Hydroxyglutarate => 2-Oxoglutarate + FADH2 (rxn15408; gapfilling)

The pathway above is Butanoate metabolism.